Regulon: MetR regulon
Species: Oceanicola granulosus HTCC2516
Database: RegPrecise 3
Biological process: Methionine biosynthesis
Effector: Homocysteine
Regulator family: LysR
Regulator locus tag: OG2516_06419
Regulog: MetR - Rhodobacterales
Regulator type: Transcription factor
Regulation mode: repressor (activator)
Size: 2 genes in 2 operons
Method: comparative genomics reconstruction; positions are relative to the first gene's start codon

Regulated operons:
- metF. Site: ATGAGTTTGTCTCAC at -60 (score 4.9). Genes: metF (OG2516_06424): 5,10-methylenetetrahydrofolate reductase (EC 1.5.1.20).
- metR. Site: GTGAGACAAACTCAT at -49 (score 4.9). Genes: metR (OG2516_06419): Homocysteine-responsive transcriptional regulator of methionine metabolism, LysR family.
